Oxidized plastocyanin (cpd12265) in ModelSEED biochemistry

formula CuR, charge 2, mass 0.0

Synonyms: OXIDIZED-PLASTOCYANIN; oxidized [plastocyanin]

KEGG C03162

Formed in:
- Oxidizedferredoxin + hn + Reduced plastocyanin <=> Reducedferredoxin + Oxidized plastocyanin (rxn16384, EC 1.97.1.12)
- Reduced plastocyanin + Sulfur-Acceptors + oxidized [2Fe-2S]-[ferredoxin] <=> Oxidized plastocyanin + reduced [2Fe-2S]-[ferredoxin] (rxn49956)
Consumed in:
- Plastoquinol-1 + 2 Oxidized plastocyanin <=> 2 H+ + Plastoquinone + 2 Reduced plastocyanin (rxn06495, EC 1.10.99.1)
- Plastoquinol-1 + 2 Oxidized plastocyanin <=> 2 H+ + 2 Reduced plastocyanin + Plastoquinone-1 (rxn11995, EC 1.10.9.1)
- 2 Oxidized plastocyanin + Plastoquinol-9 <=> 2 H+ + Plastoquinone A + 2 Reduced plastocyanin (rxn12059, EC 1.10.9.1)
- 2 Oxidized plastocyanin + Plastoquinol <=> 2 H+ + Plastoquinone + 2 Reduced plastocyanin (rxn39426)
- 2 H+ [inside] + 2 Oxidized plastocyanin [inside] + a plastoquinol [inside] <=> 4 H+ [outside] + 2 Reduced plastocyanin [inside] + a plastoquinone [inside] (rxn49458)